MNXR163266: Poly(ribitol phosphate) teichoic acid alpha-O-GlcNAc transferase

Reaction: (Rbo-P)40-[2-(alphaGlcNac)-Rbo-P]-Gro-P-Gro-P-ManNAc-GlcNAc-PP-undecaprenol (MNXM1092475) + 20 UDP-N-acetyl-alpha-D-glucosamine (MNXM1104529) = [2-(betaGlcNac)-Rbo-P]n-[2-(alphaGlcNac)-Rbo-P]-Gro-P-Gro-P-ManNAc-GlcNAc-PP-undecaprenol (MNXM1092478) + 20 UDP (MNXM1102128)
Not balanced or not checked.

The same reaction in each source database:
- BiGG WTAGLCNACT (Poly(ribitol phosphate) teichoic acid alpha-O-GlcNAc transferase): H+ + 20 UDP C9H11N2O12P2 + [2-(betaGlcNac)-Rbo-P]n-[2-(alphaGlcNac)-Rbo-P]-Gro-P-Gro-P-ManNAc-GlcNAc-PP-undecaprenol = 20 UDP-N-acetyl-D-glucosamine + (Rbo-P)40-[2-(alphaGlcNac)-Rbo-P]-Gro-P-Gro-P-ManNAc-GlcNAc-PP-undecaprenol
